Expression patterns of genes involved in carotenoids biosynthesis pathway
Comparative transcriptomics and targeted metabolomics reveal mechanisms of leaf greenness retention during tobacco (Nicotiana tabacum L.) air-curing. Pengfei Chang, et al. BMC Plant Biol. 2026;26(NA). PMC13227644, F7

Expression patterns of genes involved in carotenoids biosynthesis pathway. Green color to red color represent relatively low to high gene expression levels. AAO3, 9-Cis-Epoxycarotenoid Dioxygenase; ABA2, ABA Deficient 2; BCH, β-Carotene Hydroxylase, CCD7, Carotenoid Cleavage Dioxygenase 7; CCD8, Carotenoid Cleavage Dioxygenase 8; CCS, Capsanthin/Capsorubin Synthase; CRTZ, Carotenoid Z-Isomerase; CYP707A, ABA 8'-Hydroxylase; DWARF27, Dwarf 27; LUT1, Lycopene ε-Cyclase; LUT5, Lutein Synthase; LCYE, Lycopene ε-Cyclase; LCYB, Lycopene β-Cyclase; NCED, 9-Cis-Epoxycarotenoid Dioxygenase; PDS, Phytoene Desaturase; PSY, Phytoene Synthase; VDE, Violaxanthin De-Epoxidase, ZDS, ζ-Carotene Desaturase; ZEP, Zeaxanthin Epoxidase
